Reaction: FAD + L-Pipecolate <-> FADH2 + 2,3,4,5-Tetrahydropyridine-2-carboxylate (SABIO-RK)